bZIP transcription factor complex, ATF4-JUNB
Organism: Homo sapiens
Complex Portal accession: CPX-6563
Also called: ATF4-JUNB transcription factor complex
Assembly: Heterodimer

Transcription factor complex which binds to a specific DNA consensus sequence to regulate transcription. The DNA recognition sequence depends on the composition of the bZIP dimer with the complex either binding to the preferred region of one of the partners or to a novel bZIP cognate site. ATF4 acts both as a regulator of normal cellular processes and also coordinates the general retrograde response to stress, acting downstream of the integrated stress response signaling pathways to decrease global translation.

Properties: Dimerization is mediated by the basic leucine-zipper (bZIP) 60-80 amino acid domain, consisting of a highly conserved DNA binding basic region and a more diversified leucine zipper dimerization region. The latter domain adopts an alpha helical structure where leucine, or leucine-like, side chains line up on the same side of the helix and interact with the alpha helix of the leucine zipper of the other family member to enable dimer formation. DNA binding specificity appears to be linked to low-affinity binding sites which guide transcription factors to their cognate target sites.

Gene Ontology: nucleus (GO:0005634); regulation of transcription by RNA polymerase II (GO:0006357); RNA polymerase II transcription regulatory region sequence-specific DNA binding (GO:0000977); DNA-binding transcription factor activity, RNA polymerase II-specific (GO:0000981); RNA polymerase II transcription regulator complex (GO:0090575); integrated stress response signaling (GO:0140467)

Components:
- JUNB (Transcription factor JunB, UniProt P17275), 1 copy
- ATF4 (Cyclic AMP-dependent transcription factor ATF-4, UniProt P18848), 1 copy

Evidence: physical interaction evidence used in manual assertion (ECO:0000353); intact:EBI-26587893
References: PMID 23661758, PMID 28186491, PMID 28566324